Regulon: Rex regulon
Species: Staphylococcus saprophyticus subsp. saprophyticus ATCC 15305
Database: RegPrecise 3
Biological process: Energy metabolism
Effector: NADH
Regulator family: Rex
Regulator locus tag: SSP0833
Regulog: Rex - Staphylococcaceae
Regulator type: Transcription factor
Regulation mode: repressor
Size: 7 genes in 6 operons
Method: comparative genomics reconstruction; positions are relative to the first gene's start codon

Regulated operons:
- srrA-srrB. Site: ATGATAATTTTTTCACAA at -105 (score 5.1). Genes: srrA (SSP1260): Staphylococcal respiratory response protein SrrA; srrB (SSP1261): Staphylococcal respiratory response protein SrrB.
- SSP0417. Site: TTGTGAAATTAATCACAA at -107 (score 6.1). Genes: SSP0417: conserved hypothetical protein.
- nirC. Site: TTGTGAAAATATTCACAA at -71 (score 6.2). Genes: nirC (SSP0590): Formate/nitrite family of transporters.
- ldh. Sites: TTGTGAAATAAATCACAA at -113 (score 6.1); TTGTGAAATAAATCACAA at -55 (score 6.1). Genes: ldh (SSP1001): L-lactate dehydrogenase (EC:1.1.1.27).
- lctP. Site: TTGTGAAAAAATTCACAA at -76 (score 6.3). Genes: lctP (SSP0537): L-lactate permease.
- hmp. Site: TTGTGAATTTTATCACAA at -99 (score 5.9). Genes: hmp (SSP1728): Nitric oxide dioxygenase (EC 1.14.12.17).
